Pyrene-4,5-oxide
KEGG compound C18254
Also called: Pyrene-4,5-epoxide

[Properties]
  Formula: C16H10O
  Exact mass: 218.0732
  Mol weight: 218.25

[Reactions]
  Pyrene + Oxygen <=> Pyrene-4,5-oxide + H2O (R09167, EC 1.14.-.-)
  Pyrene-4,5-oxide + H2O <=> trans-4,5-Dihydroxy-4,5-dihydropyrene (R09168, EC 3.3.2.-)

[Pathways]
  Polycyclic aromatic hydrocarbon degradation (map00624)
  Microbial metabolism in diverse environments (map01120)

[Cross-references]
  CAS: 37496-00-7
  PubChem: 103061436
